# p24 family protein gamma-3
KEGG ortholog K20349
Symbol: TMED7

## Functional classification
- KEGG Orthology (KO) > Brite Hierarchies > Protein families: genetic information processing > Membrane trafficking
- Membrane trafficking > Endoplasmic reticulum (ER) - Golgi transport > Forward pathways > p24 family proteins

## Genes in model organisms
- Homo sapiens (human): TMED7-TICAM2, TMED7
- Mus musculus (house mouse): Tmed7
- Drosophila melanogaster (fruit fly): p24-1
- Caenorhabditis elegans (nematode): tmed-3
- Rattus norvegicus (rat): Tmed7
- Danio rerio (zebrafish): tmed7

## Cross-references
- TC: 9.B.188

## References
- Fullekrug J et al. Localization and recycling of gp27 (hp24gamma3): complex formation with other p24 family members. Mol Biol Cell 10:1939-55 (1999) PMID:10359607
